# CDC25A
Type: protein
Organism: Homo sapiens
Identifier: P30304
Protein name: M-phase inducer phosphatase 1

Targets:
CDC25A up-regulates the activity of CCNA2 by dephosphorylation. PMID 16682204
CDC25A up-regulates the activity of CCNB1 by dephosphorylation. PMID 16682204
CDC25A up-regulates the activity of CDK1 by dephosphorylation at Thr14, Tyr15. PMID 10454565
CDC25A up-regulates CDK2 by dephosphorylation at Thr14. PMID 22263797, PMID 12411508
CDC25A up-regulates the activity of CDK2 by dephosphorylation at Thr14, Tyr15. PMID 11154267, PMID 10454565
CDC25A up-regulates the activity of CDK4 by dephosphorylation at Tyr17. PMID 27485204, PMID 23429262
CDC25A up-regulates the activity of CDK6 by dephosphorylation at Tyr24. PMID 23429262
CDC25A up-regulates the activity of CyclinD/CDK4 (complex) by dephosphorylation. PMID 23429262
CDC25A up-regulates the activity of CyclinE/CDK2 (complex) by dephosphorylation. PMID 11154267
CDC25A up-regulates the activity of FOXO1 by dephosphorylation. PMID 21670150
CDC25A up-regulates the activity of PKM by dephosphorylation at Ser37. PMID 27485204
CDC25A down-regulates the activity of DYRK2 by dephosphorylation. PMID 34363019
CDC25A down-regulates MAPK3 by dephosphorylation. PMID 15672448
CDC25A down-regulates RAF1 by dephosphorylation. PMID 7744247